Pathway: UDP-N-acetyl-alpha-D-glucosamine biosynthesis
Organism: Vibrio cholerae serotype O1 (strain ATCC 39541 / Classical Ogawa 395 / O395)

Class: Nucleotide-sugar biosynthesis

Sub-pathway: N-acetyl-alpha-D-glucosamine 1-phosphate from alpha-D-glucosamine 6-phosphate (route II)
Step 2 of 2: Bifunctional protein GlmU, gene glmU (VC0395_A2530), UniProt A5F461, EC 2.7.7.23, 2.3.1.157
  alpha-D-glucosamine 1-phosphate + acetyl-CoA = N-acetyl-alpha-D-glucosamine 1-phosphate + CoA + H(+) [RHEA:13725]
  N-acetyl-alpha-D-glucosamine 1-phosphate + UTP + H(+) = UDP-N-acetyl-alpha-D-glucosamine + diphosphate [RHEA:13509]
  Cofactors: Mg(2+)
  Location: Cytoplasm
  Evidence for the pathway: by sequence model

Sub-pathway: UDP-N-acetyl-alpha-D-glucosamine from N-acetyl-alpha-D-glucosamine 1-phosphate
Step 1 of 1: Bifunctional protein GlmU, gene glmU (VC0395_A2530), UniProt A5F461, EC 2.7.7.23, 2.3.1.157
  alpha-D-glucosamine 1-phosphate + acetyl-CoA = N-acetyl-alpha-D-glucosamine 1-phosphate + CoA + H(+) [RHEA:13725]
  N-acetyl-alpha-D-glucosamine 1-phosphate + UTP + H(+) = UDP-N-acetyl-alpha-D-glucosamine + diphosphate [RHEA:13509]
  Cofactors: Mg(2+)
  Location: Cytoplasm
  Evidence for the pathway: by sequence model
